MNXR103027: Phospholipase D (18:0/18:3(5Z,12Z,15Z))

Reaction: Phosphatidylethanolamine (18:0/18:3(5Z,9Z,12Z)) (MNXM145916) + H2O (WATER) = 1-octadecanoyl,2-(5Z,9Z,12Z)-octadecatrienoyl-sn-glycerol 3-phosphate (MNXM148595) + ethanolamine (MNXM218)
Not balanced or not checked.
Compounds:
- Phosphatidylethanolamine (18:0/18:3(5Z,9Z,12Z)) (MNXM145916; biggM:pe1801835Z9Z12Z)
- H2O (WATER; mnx:WATER), H2O, charge 0, SMILES [H]O[H]
- 1-octadecanoyl,2-(5Z,9Z,12Z)-octadecatrienoyl-sn-glycerol 3-phosphate (MNXM148595; biggM:pa1801835Z9Z12Z)
- ethanolamine (MNXM218; chebi:57603), C2H8NO, charge 1, SMILES [NH3+]CCO

The same reaction in each source database:
- BiGG PLPSD1801835Z9Z12Z (Phospholipase D (18:0/18:3(5Z,12Z,15Z))): Ethanolamine + H+ + 1-octadecanoyl,2-(5Z,9Z,12Z)-octadecatrienoyl-sn-glycerol 3-phosphate = H2O H2O + Phosphatidylethanolamine (18:0/18:3(5Z,9Z,12Z))
- ModelSEED rxn35198 (phospholipase D (18:0/18:3(5Z,12Z,15Z)); R_PLPSD1801835Z9Z12Z): H2O + phosphatidylethanolamine (18:0/18:3(5Z,9Z,12Z)) = H+ + Aminoethanol + 1-octadecanoyl,2-(5Z,9Z,12Z)-octadecatrienoyl-sn-glycerol 3-phosphate
